PA28gamma-20S proteasome
Homo sapiens, CORUM

The proteasome is an essential component of the ATP-dependent proteolytic pathway in eukaryotic cells and is responsible for the degradation of most cellular proteins (for reviews see PMID:8811196 and PMID:10872471). It contains a barrel-shaped proteolytic core complex (the 20S proteasome), and is capped at one or both ends by regulatory complexes like the 19S complex (PMID:11812135), modulator (PMID:8621709), PA28 (PMID:9325261) and PA28gamma (PMID:9325261). Interferon-gamma (IFN-gamma) alters the peptide-degrading specificity of proteasomes and produces an immunoproteasome responsible for accelerated processing of nonself endogenous antigens by inducing the replacement of subunits Psmb5, Psmb6 and Psmb7 by Psmb8, Psmb9 and Psmb10, respectively.

Functions: nucleus; cytoplasm; ubiquitin-dependent protein catabolic process; response to stress; protein processing; proteasome-mediated ubiquitin-dependent protein catabolic process
Drugs: We have not found any information about the effect of bortezomib, carfilzomib or ixazomib on the PA28gamma-20S proteasome.
Cell line: Placenta
Purification: cosedimentation through density gradient
Reference: PMID 7811265

Subunits (15):
- PSMA1 (proteasome 20S subunit alpha 1): Proteasome subunit alpha type-1
- PSMA2 (proteasome 20S subunit alpha 2): Proteasome subunit alpha type-2
- PSMA3 (proteasome 20S subunit alpha 3): Proteasome subunit alpha type-3
- PSMA4 (proteasome 20S subunit alpha 4): Proteasome subunit alpha type-4
- PSMA5 (proteasome 20S subunit alpha 5): Proteasome subunit alpha type-5
- PSMA6 (proteasome 20S subunit alpha 6): Proteasome subunit alpha type-6
- PSMA7 (proteasome 20S subunit alpha 7): Proteasome subunit alpha type-7
- PSMB1 (proteasome 20S subunit beta 1): Proteasome subunit beta type-1
- PSMB2 (proteasome 20S subunit beta 2): Proteasome subunit beta type-2
- PSMB3 (proteasome 20S subunit beta 3): Proteasome subunit beta type-3
- PSMB4 (proteasome 20S subunit beta 4): Proteasome subunit beta type-4
- PSMB5 (proteasome 20S subunit beta 5): Proteasome subunit beta type-5
- PSMB6 (proteasome 20S subunit beta 6): Proteasome subunit beta type-6
- PSMB7 (proteasome 20S subunit beta 7): Proteasome subunit beta type-7
- PSME3 (proteasome activator subunit 3): Proteasome activator complex subunit 3
